# Sialic acid-binding Ig-like lectin 14 (gene SIGLEC14, UniProt Q08ET2, HMDBP14319); also called Siglec-14

Organism: Homo sapiens
Specific function: Putative adhesion molecule. Sialic acid-binding paired receptor which may activate associated receptors.
Domains: V-set (PF07686), C2-set_2 (PF08205), Ig_2 (PF13895)

## Gene Ontology
Biological process: neutrophil degranulation; cell adhesion; innate immune response
Cellular component: tertiary granule membrane; integral to membrane; ficolin-1-rich granule membrane; plasma membrane
Molecular function: sialic acid binding; carbohydrate binding

## References
PMID 12975309, PMID 17012248